Eph receptors and ephrins in cancer: bidirectional signaling and beyond
Eph receptors and ephrins in cancer: bidirectional signaling and beyond. Elena B. Pasquale. Nat Rev Cancer. ;10(3):165-180. PMC2921274, F4

A. EPHRIN-A5 reverse signaling promotes activation of FYN, β1-integrins, and Erk in fibroblasts. B. Low-molecular-weight phosphotyrosine phosphatase (LMW-PTP) is activated by Src and dephosphorylates and inactivates p190RHOGAP. This increases RHOA activity to destabilize adherens junctions in EPHA2-overexpressing epithelial cells. EPHA2 (and EPHB2) activate RHOA through focal adhesion kinase (FAK),. EPHA4 activates signal transducer and activator of transcription 3 (STAT3). A pathway involving EPHA2, PI3 kinase and Vav family exchange factors for RAC1 operates in endothelial cells,. Activation of EPHA2 activates Akt in pancreatic cancer cells. The C. elegans Eph receptor inhibits PTEN expression. C. EPHA2-ERBB2 crosstalk activates the HRAS-Erk pathway and RHOA in a mouse mammary tumor model, enhancing tumor growth and in vitro cell proliferation and migration,. Akt, activated by ERBB2 or other pathways, phosphorylates EPHA2. D. Ephrin-B reverse signaling affects pathways that promote invasiveness, including matrix metalloproteinase 8 (MMP8) secretion and activation of STAT3, Src and RAC1113114. In contrast, non-phosphorylated EPHRIN-B1 can bind PAR6 to inhibit atypical protein kinase C (aPKC). E. EphB forward signaling activates various RAC1 and CDC42 exchange factors,,, which could promote cancer cell migration and invasion. EphB4 activates RHOA. EPHB2-mediated RRAS tyrosine phosphorylation increases glioma cell invasiveness. EPHB2-mediated ABL activation increases CYCLIN-D1 levels. Pathways identified in neurons, endothelial/muscle cells, or C. elegans that are predicted to have tumor promoting activity are on gray, light-brown or light blue background, respectively. Most other pathways were identified in cultured cells and their significance in cancer remains to be proven. For more details see ,–,. ARF1, ADP-ribosylation factor 1; EMT, epithelial-to-mesenchymal transition; JAK2, Janus kinase 2.

Candidate Homo sapiens genes, from OCR of the figure and alias matching: LCK, FYN, PTEN, RHOA
